A compound

## Properties
Formula: C11H12NO4PS2
Exact mass: 316.9945
Mol weight: 317.33

## Classification
Pesticides > Pesticides > Insecticides > Organophosphorus insecticides

The compound described above: Phosmet
KEGG compound C18756

## Comment
Same as: D08372

## Cross-references
CAS: 732-11-6
PubChem: 124489430
ChEBI: 38786
